Organism: Homo sapiens
Source: CollecTRI
Content: signed transcription factor to target gene interactions collected from curated and text-mined resources

Targets with no sign in the literature, counted as activated by default (1):
- IGFBP5 (insulin like growth factor binding protein 5): GEREDB; PMID 11978764

Transcription factor: SIX5 (SIX homeobox 5)
